5-hydroxytryptamine 1B receptor (gene 5htr1b, UniProt Q8MI14, BMDBP02220)

Organism: Bos taurus
Type: enzyme
General function: Involved in receptor activity

Associated metabolites
Serotonin